Ethylene biosynthesis via S-adenosyl-L-methionine in Dictyostelium discoideum (Social amoeba)

Class: Alkene biosynthesis

Sub-pathway: ethylene from S-adenosyl-L-methionine
Step 2 of 2: 1-aminocyclopropane-1-carboxylate oxidase, gene aco, UniProt Q76NT9, EC 1.14.17.4
  1-aminocyclopropane-1-carboxylate + L-ascorbate + O2 = ethene + L-dehydroascorbate + hydrogen cyanide + CO2 + 2 H2O [RHEA:23640]
  Cofactors: Fe(2+)
